Summary of the RAS incorporating the Ang peptide family and physiological effects mediated via ATR subtypes
Cardiovascular Disease, Single Nucleotide Polymorphisms; and the Renin Angiotensin System: Is There a MicroRNA Connection?. Terry S. Elton, et al. Int J Hypertens. 2010;2010:281692. PMC2949081, Figure 1

Summary of the RAS incorporating the Ang peptide family and physiological effects mediated via ATR subtypes. Under the classical RAS schema, Ang II is produced, via renin and ACE, to act with equal affinity on two ATR subtypes, AT1R and AT2R (large arrows). However, it is now appreciated that a number of breakdown products of Ang II, namely, Ang (1–7), Ang III, and Ang IV exert their own unique effects that are distinct (and often opposite) to those of Ang II. Such effects are often mediated via newly recognized receptors such as MasR for Ang (1–7) and AT4R (also known as IRAP) for Ang IV, or additionally via AT2R stimulation. ACE2 is also a new pathway for the formation of Ang (1–7). Newly identified Ang receptor binding proteins associated with different ATR subtypes may also modify ATR activation. Thus, overstimulation of AT1R (and PRR) by Ang II, which can contribute to a plethora of cardiovascular disease processes, may be counter-regulated by a number of non-AT1R mechanisms. Most notably, AT2R stimulation usually causes opposing effects to AT1R, as indicated. It is also likely that the MasR exerts a similar counter-regulatory role whereas the evidence is more preliminary and speculative for AT4R/IRAP. In terms of mediators, Ang II itself stimulates AT2R whereas the shorter Ang peptides stimulate their cognate receptors and possibly also AT2R.

Candidate Homo sapiens genes, from OCR of the figure and alias matching: ACE2, ACE, AMBN, ATR
